# SNRPA
Type: protein
Organism: Homo sapiens
Identifier: P09012
Protein name: U1 small nuclear ribonucleoprotein A

Targets:
1. SNRPA is a component of U1 snRNP complex (complex). PMID 30765414
2. SNRPA is a component of U4/U6.U5 snRNP complex (complex). PMID 30765414